One subsystem of iMM904, a genome-scale metabolic model of Saccharomyces cerevisiae S288C: 19 reactions and 75 genes.

- ADP [vacuole] + 3 H+ [cytosol] + Phosphate [vacuole] → ATP [vacuole] + H2O [vacuole] + 2 H+ [vacuole]. ATP synthase  vacuole (EC 3.6.3.14), encoded by VMA2 and VMA1 and VMA3 and VMA8 and VMA7 and VMA16 and VMA10 and VMA5 and VMA6 and VPH1 and VMA4 and VMA11 and VMA13. MetaNetX MNXR96135.
- ADP [golgi apparatus] + 3 H+ [cytosol] + Phosphate [golgi apparatus] → ATP [golgi apparatus] + H2O [golgi apparatus] + 2 H+ [golgi apparatus]. ATP synthase  Golgi Apparatus (EC 3.6.3.14), encoded by VMA2 and VMA1 and VMA3 and VMA8 and VMA7 and VMA16 and VMA10 and VMA5 and VMA6 and STV1 and VMA4 and VMA11 and VMA13. MetaNetX MNXR96135.
- ADP [mitochondria] + 3 H+ [cytosol] + Phosphate [mitochondria] → ATP [mitochondria] + H2O [mitochondria] + 2 H+ [mitochondria]. ATP synthase  mitochondrial (EC 3.6.3.14), encoded by (ATP8 and ATP6 and OLI1 and ATP1 and ATP3 and ATP16 and INH1 and ATP5 and ATP17 and ATP2 and ATP7 and ATP14 and ATP18 and ATP4 and ATP15) or (ATP8 and ATP6 and OLI1 and ATP1 and ATP3 and ATP16 and INH1 and ATP5 and TIM11 and ATP17 and ATP2 and ATP7 and ATP14 and ATP18 and ATP19 and ATP4 and ATP15 and ATP20). MetaNetX MNXR96135.
- Formate [cytosol] + H+ [cytosol] + Ubiquinone 6 [mitochondria] → CO2 [cytosol] + Ubiquinol 6 [mitochondria]. Formate  dehydrogenase  cytosolicmitochondrial (EC 1.2.2.1), no gene assigned. MetaNetX MNXR99499.
- L-Malate + NAD+ ⇌ H+ + NADH + Oxaloacetate in the peroxisome/glyoxysome. Malate dehydrogenase  peroxisomal (EC 1.1.1.37, 1.1.1.299), encoded by MDH3. Rhea 21432, 21433; KEGG R00342; MetaNetX MNXR101439.
- H+ [cytosol] + NADH [cytosol] + Ubiquinone 6 [mitochondria] → NAD+ [cytosol] + Ubiquinol 6 [mitochondria]. NADH dehydrogenase  cytosolicmitochondrial (EC 1.6.99.3), encoded by NDE1 or NDE2. MetaNetX MNXR101868.
- H+ + NADH + Ubiquinone 6 → NAD+ + Ubiquinol 6 in the mitochondria. NADH dehydrogenase  mitochondrial (EC 1.6.99.3), encoded by NDI1 or ACP1. MetaNetX MNXR101869.
- Fumarate + H2O ⇌ L-Malate in the cytosol. Fumarase (EC 4.2.1.2), encoded by FUM1. Rhea 12463, 12461; KEGG R01082; MetaNetX MNXR99705.
- L-Malate + NAD+ ⇌ H+ + NADH + Oxaloacetate in the cytosol. Malate dehydrogenase (EC 1.1.1.37, 1.1.1.299), encoded by MDH2. Rhea 21432, 21433; KEGG R00342; MetaNetX MNXR101439.
- H2O + Diphosphate → H+ + 2 Phosphate in the cytosol. Inorganic diphosphatase (EC 3.6.1.1), encoded by IPP1. Rhea 24577, 24576; KEGG R00004; MetaNetX MNXR100808.
- H2O + Diphosphate → H+ + 2 Phosphate in the mitochondria. Inorganic diphosphatase (EC 3.6.1.1), encoded by PPA2. Rhea 24577, 24576; KEGG R00004; MetaNetX MNXR100808.
- FADH2 + Ubiquinone 6 ⇌ FAD + Ubiquinol 6 in the mitochondria. Succinate dehydrogenase  ubiquinone 6   mitochondrial (EC 1.3.5.1), encoded by (SDH4 and SDH3 and SDH1 and SDH2) or (SDH3 and SDH1 and SDH2 and SHH4) or (SDH4 and SDH1 and SDH2 and SHH3) or (SDH4 and SDH9 and SDH3 and SDH2). MetaNetX MNXR104629.
- 2 Ferrocytochrome c C42H53FeN8O6S2 + Hydrogen peroxide → 2 Ferricytochrome c C42H52FeN8O6S2 + 2 H2O in the mitochondria. Cytochrome c peroxidase  mitochondrial, encoded by (CCP1 and CYC1) or (CCP1 and CYC7). MetaNetX MNXR96494.
- 2 Ferricytochrome c C42H52FeN8O6S2 [mitochondria] + 1.5 H+ [mitochondria] + Ubiquinol 6 [mitochondria] → 2 Ferrocytochrome c C42H53FeN8O6S2 [mitochondria] + 1.5 H+ [cytosol] + Ubiquinone 6 [mitochondria]. Ubiquinol 6 cytochrome c reductase, encoded by ((COB and COR1 and QCR7 and RIP1 and QCR6 and QCR9 and QCR10 and QCR8 and CYT1 and QCR2) and CYC7) or ((COB and COR1 and QCR7 and RIP1 and QCR6 and QCR9 and QCR10 and QCR8 and CYT1 and QCR2) and CYC1). MetaNetX MNXR96978.
- 4 Ferrocytochrome c C42H53FeN8O6S2 [mitochondria] + 6 H+ [mitochondria] + O2 [mitochondria] → 4 Ferricytochrome c C42H52FeN8O6S2 [mitochondria] + 2 H2O [mitochondria] + 6 H+ [cytosol]. Cytochrome c oxidase  mitochondrial, encoded by ((COX1 and COX2 and COX3 and COX9 and COX4 and COX13 and COX6 and COX12 and COX8 and COX7 and COX5A) and CYC7) or ((COX1 and COX2 and COX3 and COX9 and COX4 and COX13 and COX6 and COX12 and COX8 and COX7 and COX5A) and CYC1) or ((COX1 and COX2 and COX3 and COX9 and COX4 and COX13 and COX6 and COX5B and COX12 and COX8 and COX7) and CYC1) or ((COX1 and COX2 and COX3 and COX9 and COX4 and COX13 and COX6 and COX5B and COX12 and COX8 and COX7) and CYC7). MetaNetX MNXR96973.
- FADH2 + Fumarate → FAD + Succinate in the mitochondria. Fumarate reductase (EC 1.3.5.1), encoded by OSM1. Rhea 30345, 30344; KEGG R00408; MetaNetX MNXR99636.
- FAD + Succinate ⇌ FADH2 + Fumarate in the mitochondria. Succinate dehydrogenase (EC 1.3.5.1), encoded by (SDH3 and SDH1 and SDH2 and SHH4) or (SDH4 and SDH1 and SDH2 and SHH3) or (SDH4 and SDH9 and SDH3 and SDH2) or (SDH4 and SDH3 and SDH1 and SDH2). Rhea 30345, 30344; KEGG R00408; MetaNetX MNXR99636.
- Fumarate + H2O ⇌ L-Malate in the mitochondria. Fumarase  mitochondrial (EC 4.2.1.2), encoded by FUM1. Rhea 12463, 12461; KEGG R01082; MetaNetX MNXR99705.
- L-Malate + NAD+ ⇌ H+ + NADH + Oxaloacetate in the mitochondria. Malate dehydrogenase  mitochondrial (EC 1.1.1.37, 1.1.1.299), encoded by MDH1. Rhea 21432, 21433; KEGG R00342; MetaNetX MNXR101439.

Genes: VMA2, VMA1, VMA3, VMA8, VMA7, VMA16, VMA10, VMA5, VMA6, VPH1, VMA4, VMA11, VMA13, CCP1, CYC1, CYC7, STV1, ATP8, ATP6, OLI1, ATP1, ATP3, ATP16, INH1, ATP5, ATP17, ATP2, ATP7, ATP14, ATP18, ATP4, ATP15, TIM11, ATP19, ATP20, COX1, COX2, COX3, COX9, COX4, COX13, COX6, COX12, COX8, COX7, COX5A, COX5B, COB, COR1, QCR7, RIP1, QCR6, QCR9, QCR10, QCR8, CYT1, QCR2, OSM1, MDH2, MDH1, MDH3, NDE1, NDE2, NDI1, ACP1, FUM1, IPP1, PPA2, SDH3, SDH1, SDH2, SHH4, SDH4, SHH3, SDH9

Subsystem: Oxidative Phosphorylation